orientin and isoorientin biosynthesis I

Source: MetaCyc pathway diagram

Processes:
1. NADPH + 2 H+ + (2S)-eriodictyol + O2 => NADP+ + H2O + 2-hydroxyeriodictyol
   catalysed by: flavanone 2-hydroxylase
2. 2-hydroxyeriodictyol => H+ + 1-(3,4-dihydroxyphenyl)-3-(2,4,6-trihydroxyphenyl)propane-1,3-dione
3. UDP-α-D-glucose + 1-(3,4-dihydroxyphenyl)-3-(2,4,6-trihydroxyphenyl)propane-1,3-dione => H+ + 1-(3,4-dihydroxyphenyl)-3-(3-C-glucosyl-2,4,6-trihydroxyphenyl)propane-1,3-dione + UDP
   catalysed by: CGTa; flavonoid C-glucosyltransferase
4. 1-(3,4-dihydroxyphenyl)-3-(3-C-glucosyl-2,4,6-trihydroxyphenyl)propane-1,3-dione => isoorientin + H2O
   catalysed by: 2-hydroxyflavanone-C-glucoside dehydratase
5. 1-(3,4-dihydroxyphenyl)-3-(3-C-glucosyl-2,4,6-trihydroxyphenyl)propane-1,3-dione => orientin + H2O

Identifier: PWY-7188
